CDKN2D (Homo sapiens): relations recorded in HumanCyc
These relations were computed from reaction records, so a cited paper may support only one of the underlying steps.

CDKN2D catalyses a step that follows the step catalysed by OGA [PMID 11788610].